Pyridoxine 5'-phosphate biosynthesis in Sulfurimonas denitrificans (strain ATCC 33889 / DSM 1251) (Thiomicrospira denitrificans (strain ATCC 33889 / DSM 1251))

Class: Cofactor biosynthesis

Sub-pathway: pyridoxine 5'-phosphate from D-erythrose 4-phosphate
Step 4 of 5: 4-hydroxythreonine-4-phosphate dehydrogenase, gene pdxA (Suden_0895), UniProt Q30S58, EC 1.1.1.262
  4-(phosphooxy)-L-threonine + NAD(+) = 3-amino-2-oxopropyl phosphate + CO2 + NADH [RHEA:32275]
  Cofactors: Zn(2+), Mg(2+), Co(2+)
  Location: Cytoplasm
  Function: Catalyzes the NAD(P)-dependent oxidation of 4-(phosphooxy)-L-threonine (HTP) into 2-amino-3-oxo-4-(phosphooxy)butyric acid which spontaneously decarboxylates to form 3-amino-2-oxopropyl phosphate (AHAP).
  Evidence for the pathway: by sequence model
Step 5 of 5: Pyridoxine 5'-phosphate synthase, gene pdxJ (Suden_0896), UniProt Q30S57, EC 2.6.99.2
  3-amino-2-oxopropyl phosphate + 1-deoxy-D-xylulose 5-phosphate = pyridoxine 5'-phosphate + phosphate + 2 H2O + H(+) [RHEA:15265]
  Location: Cytoplasm
  Function: Catalyzes the complicated ring closure reaction between the two acyclic compounds 1-deoxy-D-xylulose-5-phosphate (DXP) and 3-amino-2-oxopropyl phosphate (1-amino-acetone-3-phosphate or AAP) to form pyridoxine 5'-phosphate (PNP) and inorganic phosphate.
  Evidence for the pathway: by sequence model
